2-((8-chlorodibenzo(b,f)thiepin-10-yl)oxy)-N-methylethan-1-amine
Mus musculus, Comparative Toxicogenomics Database, MeSH C549913

2-((8-chlorodibenzo(b,f)thiepin-10-yl)oxy)-N-methylethan-1-amine results in decreased activity of protein:
- Slc6a2 (PMID 20223878)
